Reactions and enzymes of one metabolic pathway
- L-lysine N6-monooxygenase (NADPH) (EC 1.14.13.59): L-lysine + NADPH + H+ + O2 = N6-hydroxy-L-lysine + NADP+ + H2O
   note: natural substrates
   ids: KEGG R00448; MetaCyc 1.14.13.59-RXN; BRENDA BR22599
- N6-hydroxylysine N-acetyltransferase (EC 2.3.1.102): acetyl-CoA + N6-hydroxy-L-lysine = CoA + N6-acetyl-N6-hydroxy-L-lysine
   note: natural substrates
   ids: KEGG R03168; MetaCyc N6-HYDROXYLYSINE-O-ACETYLTRANSFERASE-RXN; BRENDA BR43966
- aerobactin synthase (EC 6.3.2.39): ATP + N2-citryl-N6-acetyl-N6-hydroxy-L-lysine + N6-acetyl-N6-hydroxy-L-lysine = AMP + diphosphate + aerobactin
   note: natural substrates
   ids: MetaCyc RXN-13056; BRENDA BR50215
Gene names in square brackets are Swiss-Prot proteins with that EC number.

Pathway: aerobactin biosynthesis (BRENDA pathway; reactions matched in BKMS-react)